Pathway figure: PI3K and STAT3: a New Alliance
Paper: PI3K and STAT3: a New Alliance. Peter K. Vogt, et al. Cancer Discov. ;1(6):481-486. PMC3279943, F1
Possible Homo sapiens genes, matched automatically to the figure's text: TSC2, RHEB, STAT3

Caption: (A) The PI3K-TORC1 pathway. The product of PI3K, PIP3, recruits the two serine-threonine kinases AKT and PDK1. PDK1 phosphorylates and thereby activates AKT. AKT has numerous targets. By phosphorylating TSC2, it inactivates the GTPase activity of the TSC complex. As a consequence, the GTP-bound form of the RAS-like protein RHEB increases, and RHEB activates TORC1. Important targets of TORC1 are S6K and 4EB-P. Phosphorylation of these targets increases the rate of protein synthesis.(B) The activation of STAT3. Two principal routes lead to the phosphorylation and activation of STAT3. Binding of a cytokine to its cognate receptor leads to receptor dimerization and transphosphorylation of the associated JAK kinases. These kinases then phosphorylate STAT3. The phosphorylation results in dimerization, nuclear translocation and transcriptional regulator activity. Alternatively, STAT3 can be directly phosphorylated by RTKs and by non-receptor tyrosine kinases.
